One subsystem of OptFlux repository model Arabidopsis_core_model, a genome-scale metabolic model of Arabidopsis thaliana: 5 reactions and 11 genes.

- Oxaloacetate + Glutamate ⇌ alpha-Ketoglutarate, 2-Oxoglutarate + Aspartate in the cytosol. Asp aminotransferase (EC 2.6.1.1), encoded by ACS12 or ACS10 or ASP4 or ASP2.
- Oxaloacetate + Glutamate ⇌ alpha-Ketoglutarate, 2-Oxoglutarate + Aspartate in the chloroplast. Asp aminotransferase (EC 2.6.1.1), encoded by AAT or ASP5.
- Oxaloacetate + Glutamate ⇌ alpha-Ketoglutarate, 2-Oxoglutarate + Aspartate in the mitochondrion. Asp aminotransferase (EC 2.6.1.1), encoded by ASP3 or ASP1.
- Glutamate + Oxaloacetate ⇌ alpha-Ketoglutarate, 2-Oxoglutarate + Aspartate in the peroxisome. Asp aminotransferase (EC 2.6.1.1), encoded by ASP3.
- H2O, water + Asparagine → Aspartate + Ammonia in the cytosol. Asnase_c (EC 3.5.1.1), encoded by 2*(ASPGA1) and 2*(ASPGB1).

Genes: ACS12, ACS10, ASP4, ASP2, AAT, ASP5, ASP3, ASP1, 2*, ASPGA1, ASPGB1

Subsystem: aspartate synthesis